Bromfenac Drug Metabolism Action Pathway (SMP0143393, PW145061)

Organism: Homo sapiens
Category: Drug Action

Compounds and other labels in the diagram
Bromfenac